# Ceftazidime
KEGG compound C06889

Properties:
* Formula: C22H22N6O7S2
* Exact mass: 546.0991
* Mol weight: 546.58

Comment:
* Same as: D07654

Cross-references:
* CAS: 72558-82-8
* PubChem: 9106
* ChEBI: 3508
* NIKKAJI: J117.701J
